FIP1L1: pathway-derived functional interactions
Reactome functional interaction network. Organism: Homo sapiens.

- FIP1L1 is acted on by [activation] AAAS, NDC1, NUP107, NUP133, NUP153, NUP155, NUP160, NUP188, NUP205, NUP210, NUP214, NUP35, NUP37, NUP42, NUP43, NUP50, NUP54, NUP58, NUP62, NUP85, NUP88, NUP93, NUP98, POM121, POM121C, RAE1, RANBP2, SEC13, SEH1L, TPR.
- FIP1L1 is acted on by [catalysis, same complex, shared input] CLP1, CPSF6, CPSF7, NUDT21, PCF11.
- FIP1L1 is functionally linked, without direction, to [same complex, shared input] ALYREF, CHTOP, CSTF1, CSTF2, CSTF2T, CSTF3, DDX39A, DDX39B, NCBP1, NCBP2, PABPN1, PAPOLA, POLDIP3, SARNP, THOC1, THOC2, THOC3, THOC5, THOC6, THOC7, ZC3H11A.
- FIP1L1 is functionally linked, without direction, to [same complex] AQR, BCAS2, BUD31, CASC3, CCAR1, CD2BP2, CDC40, CDC5L, CHERP, CPSF1, CPSF2, CPSF3, CPSF4, CRNKL1, CTNNBL1, CWC15, CWC22, CWC25, CWC27, DDX23, DDX42, DDX46, DDX5, DHX15, DHX16, DHX38, DHX9, DNAJC8, EFTUD2, EIF4A3, ELAVL1, ELAVL2, FUS, GPKOW, GTF2F1, GTF2F2, HNRNPA0, HNRNPA1, HNRNPA2B1, HNRNPA3, HNRNPC, HNRNPD, HNRNPF, HNRNPH1, HNRNPH2, HNRNPK, HNRNPL, HNRNPM, HNRNPR, HNRNPU, HNRNPUL1, HSPA8, ISY1, MAGOH, MAGOHB, PCBP1, PCBP2, PHF5A, PLRG1, POLR2A, POLR2B, POLR2C, POLR2D, POLR2E, POLR2F, POLR2G, POLR2H, POLR2I, POLR2J, POLR2K, POLR2L, PPIE, PPIL1, PQBP1, PRCC, PRPF19, PRPF6, PRPF8, PTBP1, PUF60, RBM17, RBM22, RBM5, RBM8A, RBMX, RNPS1, SF3A1, SF3A2, SF3A3, SF3B1, SF3B2, SF3B3, SF3B4, SF3B5, SF3B6, SLU7, SMNDC1, SNRNP200, SNRNP40, SNRPA1, SNRPB, SNRPB2, SNRPD1, SNRPD2, SNRPD3, SNRPE, SNRPF, SNRPG, SNRPN, SNW1, SRRM1, SRRM2, SRRT, SRSF1, SRSF11, SRSF2, SRSF3, SRSF4, SRSF5, SRSF6, SRSF7, SRSF9, SUGP1, SYMPK, TXNL4A, U2AF1, U2AF1L4, U2AF2, U2SURP, UPF3B, WBP11, WDR33, XAB2, YBX1.
- FIP1L1 is functionally linked, without direction, to [shared input] NXF1.